Organism: Mycolicibacterium smegmatis (strain ATCC 700084 / mc(2)155) (Mycobacterium smegmatis)

Sub-pathway: D-xylulose 5-phosphate from L-arabinose (bacterial route)
Step 1 of 3: L-arabinose isomerase, gene araA (MSMEG_1715), UniProt A0QT53, EC 5.3.1.4
  beta-L-arabinopyranose = L-ribulose [RHEA:14821]
  Cofactors: Mn(2+)
  Evidence for the pathway: by sequence model

Pathway: L-arabinose degradation via L-ribulose (carbohydrate degradation) in Mycolicibacterium smegmatis (strain ATCC 700084 / mc(2)155) (Mycobacterium smegmatis).
